zmpste24, zinc metallopeptidase, STE24 homolog (Danio rerio)
============================================================

Lipid-related gene in the LIPID MAPS Proteome Database (LMP011587). Gene ID 334380. UniProt Q802Z1.

Synonyms: fi45a02; zgc:55655; wu:fi45a02
GO function: metalloendopeptidase activity (IEA)
GO process: CAAX-box protein processing (IEA)
GO component: membrane (IEA)
Domains: CAAX prenyl protease 1; Peptidase_M48